EC 3.2.1.20: alpha-glucosidase (BRENDA) (part 14 of 27)
Reaction: Hydrolysis of terminal, non-reducing (1->4)-linked alpha-D-glucose residues with release of D-glucose

IC50 (continued):
- for ethyl ent-16beta-acryloxybeyeran-19-oate (value above 0.2 mM); Saccharomyces cerevisiae [Wu 2009a]
- for fucoidan (Fucoidan extracted from Ascophyllum nodosum, IC50 ranging from 0.013 to 0.047 mg/ml, fucoidan extracted from Fucus vesiculosus, IC50 0.049 mg/ml, pH 6.8, 37°C); Saccharomyces cerevisiae [Kim 2014]
- for Hedychia lactone B (0.1 mg/ml, 11.3% enzyme inhibition); Rattus norvegicus [Prabhakar Reddy 2009]
- for hydroxyethyl ent-15alpha-hydroxymethyl-16beta-hydroxybeyeran-19-oate (value above 0.2 mM); Saccharomyces cerevisiae [Wu 2009a]
- for Spicatanol methyl ether (0.1 mg/ml, 54.1% enzyme inhibition); Rattus norvegicus [Prabhakar Reddy 2009]

KM:
- 0.4 mM for short glucose oligomers; Homo sapiens [Quezada-Calvillo 2007b]
- 4.35 mg/ml for starch; Thermochaetoides thermophila [Giannesi 2006]
- Lineweaver-Burk kinetics; Alkalihalophilus pseudofirmus [Wang 2017b]
- Michaelis-Menten kinetics; Phaffia rhodozyma, Apis cerana indica [Marin 2006, Kaewmuangmoon 2013]
- alpha-glucosidase I shows negative cooperative behaviour with substrates sucrose, maltose, and 4-nitrophenyl-alpha-D-glucopyranoside, but positive cooperativity with substrate turanose; Apis cerana japonica [Wongchawalit 2006]
- determination of subsite affinities, kinetics; Apis mellifera [Nishimoto 2001]
- kinetics; Mortierella alliacea, Schizosaccharomyces pombe, Bacillus thuringiensis serovar kurstaki, Saccharolobus solfataricus [Tanaka 2002, Okuyama 2005, Rowe 2004, Ernst 2006]
- kinetics for transglucosylation of wild-type and mutant enzymes, overview; Aspergillus niger [Ma 2017]
- kinetics of transglucosylation activity of immobilized alpha-glucosidase; Aspergillus niger [Wang 2017a]
- kinetics of wild-type, mutant and null mutant mice; Mus musculus [Quezada-Calvillo 2007a]
- the KM value decreases with the increase in molecular weight of substrates; Panicum miliaceum [Yamasaki 2005]
- the enzyme exhibits Michaelis-Menten kinetics; Geobacillus thermodenitrificans [Ezeji 2006]
- thermal dependence of kinetics, overview; Pyrococcus furiosus [Chang 2001]
- 0.0013 mM for amylopectin (pH 4.5, 37°C); Panicum miliaceum [Yamasaki 2005]
- 0.0086 mM for 4-methylumbelliferyl-alpha-glucoside (and a second alpha-glucosidase with Km of 0.3 mM); Brassica oleracea [Monroe 1999]
- 0.037 mM for 4-nitrophenyl alpha-D-glucoside; Rhizobium sp. [Berthelot 1999]
- 0.076 mM for 4-Methylumbelliferyl-alpha-D-glucopyranoside; Homo sapiens [Motabar 2009]
- 0.1 mM for maltotetraose; Equus caballus [Giudicelli 1980]
- 0.133 mM for 4-Methylumbelliferyl-alpha-D-glucopyranoside; Candida albicans [Frade-Perez 2010]
- 0.135 mM for maltose; Bacillus subtilis [Schönert 1998]
- 0.14 mM for maltopentaose; Equus caballus [Giudicelli 1980]
- 0.14 mM for nigerose (pH 5.0, 50°C); Purpureocillium lilacinum [Kobayashi 2003]
- 0.141 mM for 4-methylumbelliferyl-alpha-glucoside; Rhizobium sp. [Berthelot 1999]
- 0.15 mM for maltotriitol; Homo sapiens [Minamiura 1982]
- 0.16 mM for maltose (pH 5.0, 50°C); Purpureocillium lilacinum [Kobayashi 2003]
- 0.166 mM for resorufin alpha-D-glucopyranoside; Homo sapiens [Motabar 2009]
- 0.18 mM for maltotriose; Equus caballus [Giudicelli 1980]
- 0.185 mM for maltose (alpha-glucoamylase II); Glycine max [Yamasaki 1985b]
- 0.2 mM for turanose; Zea mays [Matsui 1981]
- 0.21 mM for 4-nitrophenyl-alpha-D-glucopyranoside (pH 5.0, 37°C, alpha-glucosidase I); Apis cerana japonica [Wongchawalit 2006]
- 0.21 mM for p-nitrophenyl alpha-D-glucoside; Apis cerana japonica [Wongchawalit 2006]
- 0.21 mM for p-nitrophenyl-alpha-D-glucoside; Bacillus subtilis, Solanum tuberosum [Schönert 1998, Killilea 1978]
- 0.21 mM for p-nitrophenyl-alpha-D-glucoside (alpha-glucosidase III); Drosophila melanogaster [Tanimura 1979]
- 0.22 mM for maltopentaose; Oryctolagus cuniculus [Pereira 1989]
- 0.23 mM for 4-nitrophenyl alpha-D-glucopyranoside (pH 7.0, 60°C); Thermotoga maritima [Raasch 2000]
- 0.23 mM for p-nitrophenyl-alpha-D-glucopyranoside; Parageobacillus thermoglucosidasius [Suzuki 1976]
- 0.26 mM for 4-nitrophenyl alpha-D-glucopyranoside (pH 5.8, 34°C); Aplysia fasciata [Andreotti 2006]
- 0.26 mM for maltotriose (pH 5.5, 45°C); Aspergillus nidulans [Kato 2002]
- 0.26 mM for p-nitrophenyl-alpha-D-glucopyranoside; Pyrococcus furiosus [Constantino 1990]
- 0.27 mM for 4-nitrophenyl alpha-D-glucopyranoside (pH 6.6, 37°C); Saccharomyces cerevisiae [Dimitrijevic 2012]
- 0.272 mM for maltose; Oryza sativa [Yamasaki 1987]
- 0.28 mM for amylose (pH 4.5, 37°C); Panicum miliaceum [Yamasaki 2005]
- 0.29 mM for maltotetraose; Oryctolagus cuniculus [Pereira 1989]
- 0.3 mM for 4-methylumbelliferyl-alpha-glucoside (and a second alpha-glucosidase with Km of 0.0086 mM); Brassica oleracea [Monroe 1999]
- 0.3 mM for maltose (alpha-glucosidase 1); Pisum sativum [Beers 1990]
- 0.3 mM for maltotetraose (pH 5.0, 95°C); Sulfolobus acidocaldarius [Choi 2013]
- 0.3 mM for maltotriose; Oryctolagus cuniculus [Pereira 1989]
- 0.3 mM for maltotriose (pH 5.0, 95°C); Sulfolobus acidocaldarius [Choi 2013]
- 0.31 mM for 4-nitrophenyl alpha-D-glucopyranoside (pH 7.0, 30°C, recombinant wild-type enzyme); Saccharomyces cerevisiae [Yamamoto 2004]
- 0.31 mM for maltotriose; Thermoanaerobacter thermohydrosulfuricus [Saha 1991]
- 0.31 mM for p-nitrophenyl alpha-glucoside; Apis mellifera [Kimura 1990]
- 0.31 mM for p-nitrophenyl-alpha-D-glucoside; Saccharomyces pastorianus [Needleman 1978]
- 0.32 mM for 4-nitrophenyl alpha-D-glucopyranoside (pH 5.5, 60°C, mutant K285P); Caldanaerobacter subterraneus subsp. tengcongensis [Zhou 2010]
- 0.32 mM for maltopentaose (pH 5.0, 95°C); Sulfolobus acidocaldarius [Choi 2013]
- 0.32 mM for sucrose (pH 3.0, 50°C, wild-type enzyme); Ferroplasma acidiphilum [Ferrer 2005]
- 0.34 mM for kojibiose (pH 4.5, 37°C); Panicum miliaceum [Yamasaki 2005]
- 0.34 mM for phenyl alpha-glucoside; Aspergillus niger [Kita 1991]
- 0.347 mM for maltose (glucoamylase I); Glycine max [Yamasaki 1985b]
- 0.35 mM for maltohexaose; Beta vulgaris [Yamasaki 1991]
- 0.37 mM for 4-nitrophenyl alpha-D-glucopyranoside (pH 7.0, 21-22°C); Bacillus thuringiensis serovar kurstaki [Rowe 2004]
- 0.37 mM for maltotriose (alpha-glucosidase IIa); Sus scrofa [Suzuki 1985a]
- 0.38 mM for maltoheptaose; Beta vulgaris [Yamasaki 1991]
- 0.39 mM for maltoheptaose (pH 4.5, 37°C); Panicum miliaceum [Yamasaki 2005]
- 0.4 mM for 2-((2-(guanin-9-yl)ethyl)(2-((2-hydroxyethyl)((2-phosphonoethyl)amino)ethyl)amino)ethyl)phosphonic acid; Apis cerana japonica [Wongchawalit 2006]
- 0.4 mM for 4-nitrophenyl alpha-D-glucopyranoside (pH 7.2, 55°C); Trichoderma viride [Shanmugam 2001]
- 0.4 mM for kojibiose; Zea mays [Matsui 1981]
- 0.4 mM for maltose (isozyme 1, pH 4.5, 37°C); Trichomonas vaginalis [Ter Kuile 2000]
- 0.4 mM for maltotriose (pH 5.0, 37°C, alpha-glucosidase I); Apis cerana japonica [Wongchawalit 2006]
- 0.41 mM for p-nitrophenyl-alpha-D-glucoside (free enzyme); Thermococcus sp. [Piller 1996]
- 0.41 mM for Phenyl alpha-maltoside; Apis mellifera [Kimura 1990]
- 0.446 mM for p-nitrophenyl-alpha-D-glucopyranoside; Aspergillus niger [Chen 2010]
- 0.45 mM for maltohexaose (pH 4.5, 37°C); Panicum miliaceum [Yamasaki 2005]
- 0.45 mM for maltose; Equus caballus [Giudicelli 1980]
- 0.455 mM for isomaltose; Bacillus subtilis [Schönert 1998]
- 0.463 mM for maltotriose (alpha-glucosidase II-2); Vigna radiata [Yamasaki 1979]
- 0.47 mM for 4-methylumbelliferyl-alpha-glucoside; Rattus norvegicus [Lavrenova 1994]
- 0.47 mM for maltotriose (pH 5.5, 80°C); Thermoplasma acidophilum [Seo 2011]
- 0.485 mM for maltose (alpha-glucosidase II-1); Vigna radiata [Yamasaki 1979]
- 0.493 mM for maltotriose (alpha-glucosidase I); Vigna radiata [Yamasaki 1979]
- 0.51 mM for maltose (pH 5.5, 45°C); Aspergillus nidulans [Kato 2002]
- 0.51 mM for p-nitrophenyl-alpha-D-glucopyranoside; Levilactobacillus brevis [De Cort 1994]
- 0.52 mM for maltohexaose (pH 5.0, 95°C); Sulfolobus acidocaldarius [Choi 2013]
- 0.53 mM for 4-nitrophenyl alpha-D-galactopyranoside (pH 7.0, 60°C); Thermotoga maritima [Raasch 2000]
- 0.55 mM for maltose (pH 7.0, 60°C); Thermochaetoides thermophila [Giannesi 2006]
- 0.55 mM for maltotriose (pH 5.5, 42°C); Phaffia rhodozyma [Marin 2006]
- 0.55 mM for p-nitrophenyl alpha-D-glucopyranoside; Aspergillus niveus [da Silva 2009]
- 0.56 mM for p-nitrophenyl-alpha-D-glucoside (enzyme immobilized on oxirane acrylic beads); Thermococcus sp. [Piller 1996]
- 0.58 mM for kojibiose (alpha-glucosidase II); Oryza sativa [Matsui 1988]
- 0.58 mM for maltotriose; Thermoanaerobacter thermohydrosulfuricus [Saha 1991]
- 0.584 mM for maltose (alpha-glucosidase II-2); Vigna radiata [Yamasaki 1979]
- 0.59 mM for 4-nitrophenyl alpha-D-glucopyranoside (pH 4.5, 37°C, recombinant enzyme); Aspergillus niger [Ogawa 2006]
- 0.597 mM for maltotriose (alpha-glucosidase II-1); Vigna radiata [Yamasaki 1979]
- 0.6 mM for phenyl alpha-glucoside; Apis mellifera [Kimura 1990]
- 0.62 mM for 4-nitrophenyl alpha-D-glucopyranoside (pH 4.5, 37°C, wild-type enzyme); Aspergillus niger [Ogawa 2006]
- 0.62 mM for maltotriose; Apis mellifera [Kimura 1990]
- 0.64 mM for maltopentaose; Beta vulgaris [Yamasaki 1991]
- 0.64 mM for maltose (pH 3.0, 50°C, wild-type enzyme); Ferroplasma acidiphilum [Ferrer 2005]
- 0.64 mM for maltotetraose (pH 5.5, 45°C); Aspergillus nidulans [Kato 2002]
- 0.65 mM for maltose (pH 5.5, 80°C); Thermoplasma acidophilum [Seo 2011]
- 0.67 mM for maltose; Oryctolagus cuniculus [Pereira 1989]
- 0.67 mM for maltotetraose (pH 5.5, 80°C); Thermoplasma acidophilum [Seo 2011]
- 0.675 mM for maltose; Mucor javanicus [Yamasaki 1973b]
- 0.69 mM for maltotriose; Aspergillus niger [Kita 1991]
- 0.69 mM for maltotriose (pH 3.0, 50°C, wild-type enzyme); Ferroplasma acidiphilum [Ferrer 2005]
- 0.694 mM for maltose; Talaromyces purpureogenus [Yamasaki 1976b]
- 0.71 mM for p-nitrophenyl-alpha-D-glucoside (cocross-linked enzyme); Thermococcus sp. [Piller 1996]
- 0.714 mM for amylose (alpha-glucosidase II-1); Vigna radiata [Yamasaki 1979]
- 0.72 mM for soluble starch (pH 5.5, 42°C); Phaffia rhodozyma [Marin 2006]
- 0.73 mM for maltose (alpha-glucosidase I); Vigna radiata [Yamasaki 1979]
- 0.75 mM for maltose; Aspergillus niger [Kita 1991]
- 0.77 mM for methyl-alpha-D-glucopyranoside; Pyrococcus furiosus [Constantino 1990]
- 0.77 mM for p-nitrophenyl-alpha-D-glucoside (alpha-glucosidase II); Drosophila melanogaster [Tanimura 1979]
- 0.78 mM for maltoheptaose (alpha-glucosidase I); Oryza sativa [Matsui 1988]
- 0.79 mM for maltohexaose (alpha-glucosidase I); Oryza sativa [Matsui 1988]
- 0.8 mM for maltodextrin (G17, alpha-glucosidase I); Oryza sativa [Matsui 1988]
- 0.8 mM for maltose (pH 5.0, 95°C); Sulfolobus acidocaldarius [Choi 2013]
- 0.8 mM for phenyl alpha-glucoside (alpha-glucosidase II); Saccharomyces cerevisiae [Matsusaka 1977]
- 0.81 mM for nigerose (pH 5.5, 45°C); Aspergillus nidulans [Kato 2002]
- 0.85 mM for maltose; Apis mellifera [Kimura 1990]
- 0.86 mM for isomaltose (pH 5.0, 50°C); Purpureocillium lilacinum [Kobayashi 2003]
- 0.86 mM for maltoheptaose (pH 5.5, 42°C); Phaffia rhodozyma [Marin 2006]
- 0.86 mM for maltotetraose (pH 4.5, 37°C); Panicum miliaceum [Yamasaki 2005]
- 0.86 mM for phenyl-alpha-D-glucoside; Dysdercus peruvianus [Silva 1995]
- 0.87 mM for 4-nitrophenyl alpha-D-glucopyranoside (pH 5.0, 95°C); Sulfolobus acidocaldarius [Choi 2013]
- 0.87 mM for Phenyl alpha-maltoside; Aspergillus niger [Kita 1991]
- 0.89 mM for trehalose (pH 5.5, 45°C); Aspergillus nidulans [Kato 2002]
- 0.91 mM for maltose; Saccharolobus solfataricus [Rolfsmeier 1995]
- 0.916 mM for maltose; Mucor racemosus [Yamasaki 1977c]
- 0.93 mM for kojibiose (alpha-glucosidase I); Oryza sativa [Matsui 1988]
- 0.93 mM for starch (soluble, alpha-glucosidase I); Oryza sativa [Matsui 1988]
- 0.95 mM for maltooctaose (alpha-glucosidase II); Oryza sativa [Matsui 1988]
- 0.96 mM for maltopentaose (pH 5.5, 45°C); Aspergillus nidulans [Kato 2002]
- 0.991 mM for maltotriose; Mucor racemosus [Yamasaki 1977c]
- 1 mM for amylose (alpha-glucosidase I and II-2); Vigna radiata [Yamasaki 1979]
- 1 mM for maltooctaose (alpha-glucosidase I); Oryza sativa [Matsui 1988]
- 1 mM for maltopentaose (alpha-glucosidase I); Oryza sativa [Matsui 1988]
- 1.02 mM for maltotetraose; Quesada gigas [Fonseca 2010]
- 1.04 mM for maltose (intracellular enzyme); Aspergillus niger [Rudick 1979]
- 1.04 mM for maltose (pH 4.5, 37°C, recombinant enzyme); Aspergillus niger [Ogawa 2006]
- 1.04 mM for p-nitrophenyl alpha-glucoside; Hordeum vulgare [Im 1995]
- 1.08 mM for 4-nitrophenyl alpha-D-glucopyranoside (pH 5.5, 60°C, wild-type enzyme); Caldanaerobacter subterraneus subsp. tengcongensis [Zhou 2010]
- 1.08 mM for p-nitrophenyl-alpha-D-glucopyranoside; Caldanaerobacter subterraneus subsp. tengcongensis MB4 [Zhou 2009]
- 1.1 mM for 4-nitrophenyl alpha-glucopyranoside; Tetrahymena pyriformis [Banno 1985]
- 1.1 mM for maltodextrin (G17, alpha-glucosidase II); Oryza sativa [Matsui 1988]
- 1.1 mM for maltoheptaose (alpha-glucosidase II); Oryza sativa [Matsui 1988]
- 1.1 mM for maltose (alpha-glucosidase I); Oryza sativa [Takahashi 1971]
- 1.1 mM for maltotetraose; Aspergillus niger [Kita 1991]
- 1.1 mM for Phenyl alpha-maltoside; Zea mays [Matsui 1981]
- 1.11 mM for maltotriose; Hordeum vulgare [Im 1995]
- 1.13 mM for maltotriose (pH 4.5, 37°C); Panicum miliaceum [Yamasaki 2005]
- 1.15 mM for maltose (hydrolysis, alpha-glucosidase I); Rattus norvegicus [Muto 1990]
- 1.2 mM for maltotriose; Zea mays [Matsui 1981]
- 1.22 mM for maltose; Rattus norvegicus [Lavrenova 1994]
- 1.24 mM for kojibiose (pH 5.5, 80°C); Thermoplasma acidophilum [Seo 2011]
- 1.24 mM for p-nitrophenyl-alpha-D-glucopyranoside (salivary gland); Chilo suppressalis [Zibaee 2009]
- 1.25 mM for maltose (pH 4.5, 37°C, wild-type enzyme); Aspergillus niger [Ogawa 2006]
- 1.29 mM for nigerose; Hordeum vulgare [Im 1995]
- 1.3 mM for 4-nitrophenyl alpha-D-glucopyranoside (pH 5.5, 45°C); Aspergillus nidulans [Kato 2002]
- 1.3 mM for isomaltose (pH 5.5, 45°C); Aspergillus nidulans [Kato 2002]
- 1.3 mM for maltose (alpha-glucosidase 2); Pisum sativum [Beers 1990]
- 1.3 mM for maltotetraose; Apis cerana japonica [Wongchawalit 2006]
- 1.3 mM for maltotetraose (pH 5.0, 37°C, alpha-glucosidase I); Apis cerana japonica [Wongchawalit 2006]
- 1.31 mM for maltose; Paecilomyces variotii [O'Mahony 1987]
- 1.34 mM for maltotriose; Quesada gigas [Fonseca 2010]
- 1.4 mM for 4-methylumbelliferyl alpha-D-glucopyranoside; Homo sapiens [Yoshimizu 2008]
- 1.4 mM for nigerose; Zea mays [Matsui 1981]
- 1.4 mM for p-nitrophenyl alpha-D-glucoside; Dysdercus peruvianus [Silva 1995]
- 1.43 mM for maltotetraose; Beta vulgaris [Yamasaki 1991]
- 1.44 mM for kojibiose (pH 5.0, 50°C); Purpureocillium lilacinum [Kobayashi 2003]
- 1.46 mM for maltose (pH 4.5, 37°C); Panicum miliaceum [Yamasaki 2005]
- 1.46 mM for nigerose (pH 4.5, 37°C); Panicum miliaceum [Yamasaki 2005]
- 1.49 mM for p-nitrophenyl-alpha-D-glucopyranoside (intracellular enzyme); Aspergillus niger [Rudick 1979]
- 1.5 mM for maltopentaose (alpha-glucosidase II); Oryza sativa [Matsui 1988]
- 1.5 mM for maltose; Zea mays, Apis cerana japonica [Matsui 1981, Wongchawalit 2006]
- 1.5 mM for maltose (pH 5.0, 37°C, alpha-glucosidase I); Apis cerana japonica [Wongchawalit 2006]
- 1.5 mM for maltotriose (alpha-glucosidase I); Oryza sativa [Matsui 1988]
- 1.58 mM for p-nitrophenyl alpha-D-glucoside; Quesada gigas [Fonseca 2010]
- 1.59 mM for maltose (catalytic subunit ctMGAMN2, pH and temperature not specified in the publication); Homo sapiens [Jones 2011]
- 1.6 mM for maltose; Rattus norvegicus [Reiss 1981]
- 1.6 mM for Phenyl alpha-maltoside (alpha-glucosidase II); Oryza sativa [Matsui 1988]
- 1.61 mM for 4-nitrophenyl alpha-D-glucopyranoside (pH 5.5, 60°C, mutant L152P); Caldanaerobacter subterraneus subsp. tengcongensis [Zhou 2010]
- 1.64 mM for 4-nitrophenyl alpha-D-glucopyranoside (pH 5.5, 60°C, mutant T430P); Caldanaerobacter subterraneus subsp. tengcongensis [Zhou 2010]
- 1.67 mM for maltotriose (alpha-glucosidase IIa); Sus scrofa [Suzuki 1985a]
- 1.7 mM for maltose (pH 4.5, 37°C, recombinant enzyme); Hordeum vulgare [Naested 2006]
- 1.71 mM for p-nitrophenyl-alpha-D-glucopyranoside (midgut); Chilo suppressalis [Zibaee 2009]
- 1.72 mM for amylose (alpha-glucosidase IIa); Sus scrofa [Suzuki 1985a]
- 1.72 mM for maltose (free enzyme, pH not specified in the publication, temperature not specified in the publication); Bacillus licheniformis [Nawaz 2015]
- 1.72 mM for panose; Thermoanaerobacter thermohydrosulfuricus [Saha 1991]
- 1.74 mM for maltose; Sus scrofa [Sorensen 1982]
- 1.75 mM for 4-O-alpha-D-glucopyranosyl-D-fructose; Erwinia rhapontici [Hall 2009]
- 1.77 mM for 4-nitrophenyl alpha-D-glucopyranoside (pH 5.5, 80°C); Thermoplasma acidophilum [Seo 2011]
- 1.8 mM for 4-nitrophenyl alpha-D-glucoside (at pH 6.5 and 65°C); Bifidobacterium longum subsp. Longum [Kim 2017]
- 1.8 mM for Phenyl alpha-maltoside (alpha-glucosidase I); Oryza sativa [Matsui 1988]
- 1.848 mM for maltose (alpha-glucosidase I and III); Oryza sativa [Yamasaki 1985a]
- 1.85 mM for maltose; Aspergillus fumigatus, Thermoanaerobacter thermohydrosulfuricus [Rudick M.J.; Elbein 1974, Saha 1991]
- 1.85 mM for maltose (extracellular enzyme); Aspergillus niger [Rudick 1979]
- 1.85 mM for maltose (pH 4.0, 50°C); Aureobasidium pullulans [Saha 1993]
- 1.9 mM for kojibiose (pH 5.5, 45°C); Aspergillus nidulans [Kato 2002]
- 1.9 mM for maltopentaose; Aspergillus niger [Kita 1991]
- 1.9 mM for maltose (transglucosylation, alpha-glucosidase II); Rattus norvegicus [Muto 1990]
- 1.9 mM for maltotetraose; Zea mays [Matsui 1981]

References:
[Muto 1990] Muto, N.; Nakamura, T.; Yamamoto, I. Enzymatic formation of a nonreducing L-ascorbic acid alpha-glucoside: purification and properties of alpha-glucosidases catalyzing site-specific transglucosylation from rat small intestine (1990), J. Biochem., 107, 222-227.
[Schönert 1998] Schönert, S.; Buder, T.; Dahl, M.K. Identification and enzymatic characterization of the maltose-inducible alpha-glucosidase MalL (sucrase-isomaltase-maltase) of Bacillus subtilis (1998), J. Bacteriol., 180, 2574-2578.
[Pereira 1989] Pereira, B.; Sivakami, S. Neutral maltase/glucoamylase from rabbit renal cortex (1989), Biochem. J., 261, 43-47.
[Matsui 1988] Matsui, H.; Ito, H.; Chiba, S. Low molecular-activity alpha-glucosidase from ungerminated rice seed (1988), Agric. Biol. Chem., 52, 1859-1860.
[Yamasaki 1987] Yamasaki, Y.; Konno, H. Purification and properties of wall-bound alpha-glucosidase from suspension-cultured rice cells (1987), Agric. Biol. Chem., 51, 3239-3244.
[O'Mahony 1987] O'Mahony, M.R.; Kelly, C.T.; Fogarty, W.M. Purification and characterization of the extracellular maltase of Paecilomyces varioti CMI 16196 (1987), Biotechnol. Lett., 9, 317-322.
[Yamasaki 1985a] Yamasaki, Y.; Konno, H. Three forms of alpha-glucosidase from suspension-cultured rice cells (1985), Agric. Biol. Chem., 49, 3383-3390.
[Suzuki 1985a] Suzuki, Y.; Uchida, K. Multiple forms of alpha-glucosidase from pig duodenum (1985), Agric. Biol. Chem., 49, 1573-1581.
[Yamasaki 1985b] Yamasaki, Y.; Konno, H. Two forms of alpha-glucosidase from soybean callus (1985), Agric. Biol. Chem., 49, 849-850.
[Banno 1985] Banno, Y.; Nozawa, Y. Purification and characterization of lysosomal alpha-glucosidase secreted by eukaryote Tetrahymena (1985), J. Biochem., 97, 409-418.
[Reiss 1981] Reiss, U.; Sacktor, B. Kidney brush border membrane maltase: purification and properties (1981), Arch. Biochem. Biophys., 209, 342-348.
[Matsui 1981] Matsui, H.; Yazawa, I.; Chiba, S. Purification and substrate specificity of sweet corn alpha-glucosidase (1981), Agric. Biol. Chem., 45, 887-894.
[Yamasaki 1979] Yamasaki, Y.; Suzuki, Y. Purification and properties of three forms of alpha-glucosidase from germinated green gram (Phaseolus vidissimus Ten.) (1979), Agric. Biol. Chem., 43, 481-489.
[Rudick 1979] Rudick, M.J.; Fitzgerald, Z.E.; Rudick, V.L. Intra- and extracellular forms of alpha-glucosidase from Aspergillus niger (1979), Arch. Biochem. Biophys., 193, 509-520.
[Tanimura 1979] Tanimura, T.; Kitamura, K.; Fukuda, T.; Kikuchi, T. Purification and partial characterization of three forms of alpha-glucosidase from the fruit fly Drosophila melanogaster (1979), J. Biochem., 85, 123-130.
[Killilea 1978] Killilea, S.D.; Clancy, M.J. Properties of potato alpha-glucosidase (1978), Phytochemistry, 17, 1429-1431.
[Needleman 1978] Needleman, R.B.; Federoff, H.J.; Eccleshall, T.R.; Buchferer, B.; Marmur, J. Purification and characterization of an alpha-glucosidase from Saccharomyces carlsbergensis (1978), Biochemistry, 17, 4657-4661.
[Matsusaka 1977] Matsusaka, K.; Chiba, S.; Shimomura, T. Purification and substrate specificity of brewer's yeast alpha-glucosidase (1977), Agric. Biol. Chem., 41, 1917-1923.
[Yamasaki 1977c] Yamasaki, Y.; Suzuki, Y.; Ozawa, J. Certain properties of alpha-glucosidase from Mucor racemosus (1977), Agric. Biol. Chem., 41, 1559-1565.
[Yamasaki 1973b] Yamasaki, Y.; Miyake, T.; Suzuki, Y. Properties of crystalline alpha-glucosidase from Mucor javanicus (1973), Agric. Biol. Chem., 37, 251-259.
[Suzuki 1976] Suzuki, Y.; Yuki, T.; Kishigami, T.; Abe, S. Purification and properties of extracellular alpha-glucosidase of a thermophile, Bacillus thermoglucosidius KP 1006 (1976), Biochim. Biophys. Acta, 445, 386-397.
[Yamasaki 1976b] Yamasaki, Y.; Suzuki, Y.; Ozawa, J. Purification and properties of alpha-glucosidase from Penicillium purpurogenum (1976), Agric. Biol. Chem., 40, 669-676.
[Rudick M.J.; Elbein 1974] Rudick M.J.; Elbein, A.D. Glycoprotein enzymes secreted by Aspergillus fumigatus. Purification and properties of alpha-glucosidase (1974), Arch. Biochem. Biophys., 161, 281-290.
[Takahashi 1971] Takahashi, N.; Shimomura, T.; Chiba, S. Studies on alpha-glucosidase in rice. Part I. Isolation and some properties of alpha-glucosidase I and alpha-glucosidase II (1971), Agric. Biol. Chem., 35, 2015-2024.
[Sorensen 1982] Sorensen, S.H.; Noren, O.; Sjoestroem, H.; Danielsen, E.M. Amphiphilic pig intestinal microvillus maltase/glucoamylase. Structure and specificity (1982), Eur. J. Biochem., 126, 559-568.
[Minamiura 1982] Minamiura, N.; Matoba, K.; Nishinaka, H.; Yamamoto, T. Identity of alpha-glucosidase of human kidney with urine F-1 alpha-glucosidase (1982), J. Biochem., 91, 809-816.
[Giudicelli 1980] Giudicelli, J.; Emiliozzi, R.; Vannier, C.; de Burlet, G.; Sudaka, P. Purification by affinity chromatography and characterization of a neutral alpha-glucosidase from horse kidney (1980), Biochim. Biophys. Acta, 612, 85-96.
[Lavrenova 1994] Lavrenova, T.P.; Presnova, V.N. Rat liver neutral alpha-glucosidase: isolation and characterization (1994), Biochem. Mol. Biol. Int., 32, 671-679.
[Piller 1996] Piller, K.; Daniel, R.M.; Petach, H.H. Properties and stabilization of an extracellular alpha-glucosidase from the extremely thermophilic archaebacteria Thermococcus strain AN1: enzyme activity at 130¦C (1996), Biochim. Biophys. Acta, 1292, 197-205.
[Rolfsmeier 1995] Rolfsmeier, M.; Blum, P. Purification and characterization of a maltase from the extremely thermophilic crenarchaeote Sulfolobus solfataricus (1995), J. Bacteriol., 177, 482-485.
[Berthelot 1999] Berthelot, K.; Delmotte, F.M. Purification and characterization of an alpha-glucosidase from Rhizobium sp. (Robinia pseudoacacia L.) strain USDA 4280 (1999), Appl. Environ. Microbiol., 65, 2907-2911.
[Im 1995] Im, H.; Henson, C.A. Characterization of high pI alpha-glucosidase from germinated barley seeds: substrate specificity subsite affinities and active-site residues (1995), Carbohydr. Res., 277, 145-159.
[Monroe 1999] Monroe, J.D.; Gough, C.M.; Chandler, L.E.; Loch, C.M.; Ferrante, J.E.; Wright, P.W. Structure, properties, and tissue localization of apoplastic alpha-glucosidase in crucifers (1999), Plant Physiol., 119, 385-397.
[Yamasaki 1991] Yamasaki, Y.; Konno, H. Purification and properties of alpha-glucosidase from suspension-cultured sugar-beet cells (1991), Phytochemistry, 30, 2861-2863.
[Beers 1990] Beers, E.P.; Duke, S.H.; Henson, C.A. Partial characterization and subcellular localization of three alpha-glucosidase isoforms in pea (Pisum sativum L.) seedlings (1990), Plant Physiol., 94, 738-744.
[Kita 1991] Kita, A.; Matsui, H.; Somoto, A.; Kimura, A.; Takata, M.; Chiba, S. Substrate specificity and subsite affinities of crystalline alpha-glucosidase from Aspergillus niger (1991), Agric. Biol. Chem., 55, 2327-2335.
[Silva 1995] Silva, C.P.; Terra, W.R. An alpha-glucosidase from perimicrovillar membranes of Dysdercus peruvianus (hemiptera: pyrrhocoridae) midgut cells. Purification and properties (1995), Insect Biochem. Mol. Biol., 25, 487-494.
[Saha 1991] Saha, B.C.; Zeikus, J.G. Characterization of thermostable alpha-glucosidase from Clostridium thermosulfuricum 39E (1991), Appl. Microbiol. Biotechnol., 35, 568-571.
[Kimura 1990] Kimura, A.; Takewaki, S.; Matsui, H.; Kubota, M.; Chiba, S. Allosteric properties, substrate specificity and subsite affinities of honeybee alpha-glucosidase I (1990), J. Biochem., 107, 762-768.
[Saha 1993] Saha, B.C.; Bothast, R.J. Production and characteristics of an intracellular alpha-glucosidase from a color variant strain of Aureobasidium pullulans (1993), Curr. Microbiol., 27, 73-77.
[De Cort 1994] De Cort, S.; Shantha Kumara, H.M.C.; Verachtert, H. Localization and characterization of alpha-glucosidase activity in Lactobacillus brevis (1994), Appl. Environ. Microbiol., 60, 3074-3078.
[Constantino 1990] Constantino, H.R.; Brown, S.H.; Kelly, R.M. Purification and characterization of an alpha-glucosidase from a hyperthermophilic archaebacterium, Pyrococcus furiosus, exhibiting a temperature optimum of 105 to 115¦C (1990), J. Bacteriol., 172, 3654-3660.
[Kato 2002] Kato, N.; Suyama, S.; Shirokane, M.; Kato, M.; Kobayashi, T.; Tsukagoshi, N. Novel alpha-glucosidase from Aspergillus nidulans with strong transglycosylation activity (2002), Appl. Environ. Microbiol., 68, 1250-1256.
[Nishimoto 2001] Nishimoto, M.; Kubota, M.; Tsuji, M.; Mori, H.; Kimura, A.; Matsui, H.; Chiba, S. Purification and substrate specificity of honeybee, Apis mellifera L., alpha-glucosidase III (2001), Biosci. Biotechnol. Biochem., 65, 1610-1616.
[Tanaka 2002] Tanaka, Y.; Aki, T.; Hidaka, Y.; Furuya, Y.; Kawamoto, S.; Shigeta, S.; Ono, K.; Suzuki, O. Purification and characterization of a novel fungal alpha-glucosidase from Mortierella alliacea with high starch-hydrolytic activity (2002), Biosci. Biotechnol. Biochem., 66, 2415-2423.
[Kobayashi 2003] Kobayashi, I.; Tokuda, M.; Hashimoto, H.; Konda, T.; Nakano, H.; Kitahata, S. Purification and characterization of a new type of alpha-glucosidase from Paecilomyces lilacinus that has transglucosylation activity to produce alpha-1,3- and alpha-1,2-linked oligosaccharides (2003), Biosci. Biotechnol. Biochem., 67, 29-35.
[Raasch 2000] Raasch, C.; Streit, W.; Schanzer, J.; Bibel, M.; Gosslar, U.; Liebl, W. Thermotoga maritima AglA, an extremely thermostable NAD+-, Mn2+-, and thiol-dependent alpha-glucosidase (2000), Extremophiles, 4, 189-200.
[Shanmugam 2001] Shanmugam, V.; Sriram, S.; Babu, S.; Nandakumar, R.; Raguchander, T.; Balasubramanian, P.; Samiyappan, R. Purification and characterization of an extracellular alpha-glucosidase protein from Trichoderma viride which degrades a phytotoxin associated with sheath blight disease in rice (2001), J. Appl. Microbiol., 90, 320-329.
[Ter Kuile 2000] Ter Kuile, B.H.; Hrdy, I.; Sanchez, L.B.; Muller, M. Purification and specificity of two alpha-glucosidase isoforms of the parasitic protist Trichomonas vaginalis (2000), J. Eukaryot. Microbiol., 47, 440-442.
[Chang 2001] Chang, S.T.; Parker, K.N.; Bauer, M.W.; Kelly, R.M. alpha-Glucosidase from Pyrococcus furiosus (2001), Methods Enzymol., 330, 260-269.
[Okuyama 2005] Okuyama, M.; Tanimoto, Y.; Ito, T.; Anzai, A.; Mori, H.; Kimura, A.; Matsui, H.; Chiba, S. Purification and characterization of the hyper-glycosylated extracellular alpha-glucosidase from Schizosaccharomyces pombe (2005), Enzyme Microb. Technol., 37, 472-480.
[Rowe 2004] Rowe, G.E.; Margaritis, A. Enzyme kinetic properties of alpha-1,4-glucosidase in Bacillus thuringiensis (2004), Biochem. Eng. J., 17, 121-128.
[Yamamoto 2004] Yamamoto, K.; Nakayama, A.; Yamamoto, Y.; Tabata, S. Val216 decides the substrate specificity of alpha-glucosidase in Saccharomyces cerevisiae (2004), Eur. J. Biochem., 271, 3414-3420.
[Ogawa 2006] Ogawa, M.; Nishio, T.; Minoura, K.; Uozumi, T.; Wada, M.; Hashimoto, N.; Kawachi, R.; Oku, T. Recombinant alpha-glucosidase from Aspergillus niger. Overexpression by Emericella nidulans, purification and characterization (2006), J. Appl. Glycosci., 53, 13-16.
[Andreotti 2006] Andreotti, G.; Giordano, A.; Tramice, A.; Mollo, E.; Trincone, A. Hydrolyses and transglycosylations performed by purified alpha-D-glucosidase of the marine mollusc Aplysia fasciata (2006), J. Biotechnol., 122, 274-284.
[Ezeji 2006] Ezeji, T.C.; Bahl, H. Purification, characterization, and synergistic action of phytate-resistant alpha-amylase and alpha-glucosidase from Geobacillus thermodenitrificans HRO10 (2006), J. Biotechnol., 125, 27-38.
[Ernst 2006] Ernst, H.A.; Lo Leggio, L.; Willemoes, M.; Leonard, G.; Blum, P.; Larsen, S. Structure of the Sulfolobus solfataricus alpha-glucosidase: implications for domain conservation and substrate recognition in GH31 (2006), J. Mol. Biol., 358, 1106-1124.
[Yamasaki 2005] Yamasaki, Y.; Fujimoto, M.; Kariya, J.; Konno, H. Purification and characterization of an alpha-glucosidase from germinating millet seeds (2005), Phytochemistry, 66, 851-857.
[Naested 2006] Naested, H.; Kramhoft, B.; Lok, F.; Bojsen, K.; Yu, S.; Svensson, B. Production of enzymatically active recombinant full-length barley high pI alpha-glucosidase of glycoside family 31 by high cell-density fermentation of Pichia pastoris and affinity purification (2006), Protein Expr. Purif., 46, 56-63.
[Marin 2006] Marin, D.; Linde, D.; Lobato, M.F. Purification and biochemical characterization of an alpha-glucosidase from Xanthophyllomyces dendrorhous (2006), Yeast, 23, 117-125.
[Wongchawalit 2006] Wongchawalit, J.; Yamamoto, T.; Nakai, H.; Kim, Y.M.; Sato, N.; Nishimoto, M.; Okuyama, M.; Mori, H.; Saji, O.; Chanchao, C.; Wongsiri, S.; Surarit, R.; Svasti, J.; Chiba, S.; Kimura, A. Purification and characterization of alpha-glucosidase I from Japanese honeybee (Apis cerana japonica) and molecular cloning of its cDNA (2006), Biosci. Biotechnol. Biochem., 70, 2889-2898.
[Quezada-Calvillo 2007a] Quezada-Calvillo, R.; Robayo-Torres, C.C.; Opekun, A.R.; Sen, P.; Ao, Z.; Hamaker, B.R.; Quaroni, A.; Brayer, G.D.; Wattler, S.; Nehls, M.C.; Sterchi, E.E.; Nichols, B.L. Contribution of mucosal maltase-glucoamylase activities to mouse small intestinal starch alpha-glucogenesis (2007), J. Nutr., 137, 1725-1733.
[Quezada-Calvillo 2007b] Quezada-Calvillo, R.; Robayo-Torres, C.C.; Ao, Z.; Hamaker, B.R.; Quaroni, A.; Brayer, G.D.; Sterchi, E.E.; Baker, S.S.; Nichols, B.L. Luminal substrate 'brake' on mucosal maltase-glucoamylase activity regulates total rate of starch digestion to glucose (2007), J. Pediatr. Gastroenterol. Nutr., 45, 32-43.
[Giannesi 2006] Giannesi, G.C.; Polizeli, M.de L.; Terenzi, H.F.; Jorge, J.A. A novel alpha-glucosidase from Chaetomium thermophilum var. coprophilum that converts maltose into trehalose: Purification and partial characterisation of the enzyme (2006), Process Biochem., 41, 1729-1735.
[Yoshimizu 2008] Yoshimizu, M.; Tajima, Y.; Matsuzawa, F.; Aikawa, S.; Iwamoto, K.; Kobayashi, T.; Edmunds, T.; Fujishima, K.; Tsuji, D.; Itoh, K.; Ikekita, M.; Kawashima, I.; Sugawara, K.; Ohyanagi, N.; Suzuki, T.; Togawa, T.; Ohno, K.; Sakuraba, H. Binding parameters and thermodynamics of the interaction of imino sugars with a recombinant human acid alpha-glucosidase (alglucosidase alfa): insight into the complex formation mechanism (2008), Clin. Chim. Acta, 391, 68-73.
[Frade-Perez 2010] Frade-Perez, M.D.; Hernandez-Cervantes, A.; Flores-Carreon, A.; Mora-Montes, H.M. Biochemical characterization of Candida albicans alpha-glucosidase I heterologously expressed in Escherichia coli (2010), Antonie van Leeuwenhoek, 98, 291-298.
[Zibaee 2009] Zibaee, A.; Bandani, A.R.; Ramzi, S. Enzymatic properties of alpha- and beta-glucosidases extracted from midgut and salivary glands of rice striped stem borer, Chilo suppressalis Walker (Lepidoptera: Pyralidae) (2009), C. R. Biol., 332, 633-641.
[Hall 2009] Hall, B.G.; Pikis, A.; Thompson, J. Evolution and biochemistry of family 4 glycosidases: implications for assigning enzyme function in sequence annotations (2009), Mol. Biol. Evol., 26, 2487-2497.
[Motabar 2009] Motabar, O.; Shi, Z.D.; Goldin, E.; Liu, K.; Southall, N.; Sidransky, E.; Austin, C.P.; Griffiths, G.L.; Zheng, W. A new resorufin-based alpha-glucosidase assay for high-throughput screening (2009), Anal. Biochem., 390, 79-84.
[da Silva 2009] da Silva, T.M.; Michelin, M.; Damasio, A.R.; Maller, A.; Almeida, F.B.; Ruller, R.; Ward, R.J.; Rosa, J.C.; Jorge, J.A.; Terenzi, H.F.; Polizeli, M.d.e..L. Purification and biochemical characterization of a novel alpha-glucosidase from Aspergillus niveus (2009), Antonie van Leeuwenhoek, 96, 569-578.
[Prabhakar Reddy 2009] Prabhakar Reddy, P.; Tiwari, A.K.; Ranga Rao, R.; Madhusudhana, K.; Rama Subba Rao, V.; Ali, A.Z.; Suresh Babu, K.; Madhusudana Rao, J. New Labdane diterpenes as intestinal alpha-glucosidase inhibitor from antihyperglycemic extract of Hedychium spicatum (Ham. Ex Smith) rhizomes (2009), Bioorg. Med. Chem. Lett., 19, 2562-2565.
[Wu 2009a] Wu, Y.; Yang, J.H.; Dai, G.F.; Liu, C.J.; Tian, G.Q.; Ma, W.Y.; Tao, J.C. Stereoselective synthesis of bioactive isosteviol derivatives as alpha-glucosidase inhibitors (2009), Bioorg. Med. Chem., 17, 1464-1473.
[Fonseca 2010] Fonseca, F.V.; Silva, J.R.; Samuels, R.I.; DaMatta, R.A.; Terra, W.R.; Silva, C.P. Purification and partial characterization of a midgut membrane-bound alpha-glucosidase from Quesada gigas (Hemiptera: Cicadidae) (2010), Comp. Biochem. Physiol. B, 155, 20-25.
[Chen 2010] Chen, D.L.; Tong, X.; Chen, S.W.; Chen, S.; Wu, D.; Fang, S.G.; Wu, J.; Chen, J. Heterologous expression and biochemical characterization of alpha-glucosidase from Aspergillus niger by Pichia pastroris (2010), J. Agric. Food Chem., 58, 4819-4824.
[Zhou 2009] Zhou, C.; Xue, Y.; Zhang, Y.; Zeng, Y.; Ma, Y. Recombinant expression and characterization of Thermoanaerobacter tengcongensis thermostable alpha-glucosidase with regioselectivity for high yield isomaltooligosaccharides synthesis (2009), J. Microbiol. Biotechnol., 19, 1547-1556.
[Jones 2011] Jones, K.; Sim, L.; Mohan, S.; Kumarasamy, J.; Liu, H.; Avery, S.; Naim, H.Y.; Quezada-Calvillo, R.; Nichols, B.L.; Pinto, B.M.; Rose, D.R. Mapping the intestinal alpha-glucogenic enzyme specificities of starch digesting maltase-glucoamylase and sucrase-isomaltase (2011), Bioorg. Med. Chem., 19, 3929-3934.
[Zhou 2010] Zhou, C.; Xue, Y.; Ma, Y. Enhancing the thermostability of alpha-glucosidase from Thermoanaerobacter tengcongensis MB4 by single proline substitution (2010), J. Biosci. Bioeng., 110, 12-17.
[Choi 2013] Choi, K.H.; Hwang, S.; Cha, J. Identification and characterization of MalA in the maltose/maltodextrin operon of Sulfolobus acidocaldarius DSM639 (2013), J. Bacteriol., 195, 1789-1799.
[Ferrer 2005] Ferrer, M.; Golyshina, O.V.; Plou, F.J.; Timmis, K.N.; Golyshin, P.N. A novel alpha-glucosidase from the acidophilic archaeon Ferroplasma acidiphilum strain Y with high transglycosylation activity and an unusual catalytic nucleophile (2005), Biochem. J., 391, 269-276.
[Nawaz 2015] Nawaz, M.; Karim, A.; Aman, A.; Marchetti, R.; Qader, S.; Molinaro, A. Continuous degradation of maltose: improvement in stability and catalytic properties of maltase (alpha-glucosidase) through immobilization using agar-agar gel as a support (2015), Bioprocess Biosyst. Eng., 38, 631-638.
[Dimitrijevic 2012] Dimitrijevic, A.; Velickovic, D.; Milosavic, N.; Bezbradica, D. Specificity of maltase to maltose in three different directions of reaction: hydrolytic, vanillyl alcohol glucoside and vanillyl alcohol isomaltoside synthesis (2012), Biotechnol. Prog., 28, 1450-1456.
[Kim 2014] Kim, K.T.; Rioux, L.E.; Turgeon, S.L. Alpha-amylase and alpha-glucosidase inhibition is differentially modulated by fucoidan obtained from Fucus vesiculosus and Ascophyllum nodosum (2014), Phytochemistry, 98, 27-33.
[Kaewmuangmoon 2013] Kaewmuangmoon, J.; Kilaso, M.; Leartsakulpanich, U.; Kimura, K.; Kimura, A.; Chanchao, C. Expression of a secretory alpha-glucosidase II from Apis cerana indica in Pichia pastoris and its characterization (2013), BMC Biotechnol., 13, 16.
[Seo 2011] Seo, S.; Choi, K.; Hwang, S.; Kim, J.; Park, C.; Rho, J.; Cha, J. Characterization of the catalytic and kinetic properties of a thermostable Thermoplasma acidophilum alpha-glucosidase and its transglucosylation reaction with arbutin (2011), J. Mol. Catal. B, 72, 305-312 .
[Ma 2017] Ma, M.; Okuyama, M.; Sato, M.; Tagami, T.; Klahan, P.; Kumagai, Y.; Mori, H.; Kimura, A. Effects of mutation of Asn694 in Aspergillus niger alpha-glucosidase on hydrolysis and transglucosylation (2017), Appl. Microbiol. Biotechnol., 101, 6399-6408 .
[Wang 2017a] Wang, J.; Li, W.; Niu, D.; Singh, S.; Lu, F.; Liu, X. Improved synthesis of isomaltooligosaccharides using immobilized alpha-glucosidase in organic-aqueous media (2017), Food Sci. Biotechnol., 26, 731-738 .
[Wang 2017b] Wang, S.; Wang, Q.; Zhou, Y.; Lu, Z.; Zhang, G.; Ma, Y. A new GH13 alpha-glucosidase from alkaliphilic Bacillus pseudofirmus 703 with both exo-alpha-1, 4-glucosidase and oligo-1, 6-glucosidase activities toward amylopectin (2017), Int. J. Biol. Macromol., 101, 973-982 .
[Kim 2017] Kim, N.R.; Jeong, D.W.; Ko, D.S.; Shim, J.H. Characterization of novel thermophilic alpha-glucosidase from Bifidobacterium longum (2017), Int. J. Biol. Macromol., 99, 594-599 .